# Coronavirus (CoV) proteins
Class: protein

Members:
CoV Envelope protein
CoV 3C-like (main) protease
CoV Membrane glycoprotein
CoV Non-structural protein 6
CoV Non-structural protein 7b
CoV Non-structural protein 8
CoV Non-structural protein 10
CoV Non-structural protein 13
CoV Non-structural protein 14
CoV Non-structural protein 15
CoV Non-structural protein 16
CoV Nucleoprotein
CoV 2'-O-methyltransferase, subunit CoV Non-structural protein 10|CoV Non-structural protein 16
CoV Papain-like protease
CoV Protein 3a
CoV Protein 7a
CoV Protein 9b
CoV Replicase polyprotein 1a
CoV Replicase polyprotein 1ab
CoV RNA-dependent RNA polymerase
CoV Spike glycoprotein